Organism: Homo sapiens
Type: transporter
Location: Multi-pass membrane protein; Basolateral cell membrane
General function: Involved in transporter activity
Specific function: Organic anion transporter, capable of transporting pharmacological substances such as digoxin, ouabain, thyroxine, methotrexate and cAMP. May participate in the regulation of membrane transport of ouabain. Involved in the uptake of the dipeptidyl peptidase-4 inhibitor sitagliptin and hence may play a role in its transport into and out of renal proximal tubule cells. May be involved in the first step of the transport pathway of digoxin and various compounds into the urine in the kidney. May be involved in sperm maturation by enabling directed movement of organic anions and compounds within or between cells. This ion- transporting process is important to maintain the strict epididymal homeostasis necessary for sperm maturation. May have a role in secretory functions since seminal vesicle epithelial cells are assumed to secrete proteins involved in decapacitation by modifying surface proteins to facilitate the acquisition of the ability to fertilize the egg
Domains: Kazal_2 (PF07648), OATP (PF03137)

Associated metabolites:
Cyclic AMP; Digoxin; Ouabain (PMID 14993604); Digitoxin (PMID 14993604)

Gene Ontology:
Component: cell part; membrane
Function: transporter activity
Process: transport; establishment of localization

References:
PMID 14702039, PMID 14993604, PMID 17314201

Protein: Solute carrier organic anion transporter family member 4C1 (gene SLCO4C1, UniProt Q6ZQN7, HMDBP08173, locus 5q21.2); also called OATP-H, OATP-M1, Organic anion transporter M1, Solute carrier family 21 member 20